[Protein]-(Z)-2-aminobutenoate + [Protein]-L-cysteine <=> [Protein] with 3-methyllanthionine crosslink
KEGG reaction R13370

Equation
[Protein]-(Z)-2-aminobutenoate + [Protein]-L-cysteine <=> [Protein] with 3-methyllanthionine crosslink

Compounds
  [Protein]-L-cysteine (C02743, C4H6N2O2SR2)
  [Protein] with 3-methyllanthionine crosslink (C22955)
  [Protein]-(Z)-2-aminobutenoate (C22956)

Enzymes
  lanthipeptide synthase (EC 3.13.2.4)

Comment
  the second step of two-step reaction (see R13368, R13369+R13370)
